SELENOI (Homo sapiens): relations recorded in KEGG
These relations were computed from reaction records, so a cited paper may support only one of the underlying steps.

SELENOI catalyses a step that follows the step catalysed by ENTPD3; LPL [PMID 1969408, 17132865]; PIGG.
SELENOI catalyses a step that precedes the step catalysed by LRAT [PMID 1503811, 14596594, 15474300]; PIGG [PMID 10191259, 12221122, 15208306, 15632136].